Type: protein
Organism: Homo sapiens

Targets:
[this protein] up-regulates the activity of CTNNB1 (indirect). PMID 16293724
[this protein] up-regulates GLI1 (indirect). PMID 17845852
[this protein] up-regulates MTOR (indirect). PMID 12782654
[this protein] up-regulates NFKB1 (indirect). PMID 17604717
[this protein] down-regulates the activity of MAPK14 (indirect). PMID 12697749
[this protein] down-regulates the activity of CDKN1A by binding. PMID 16982699
[this protein] up-regulates ANKRD2 by phosphorylation at Ser99. PMID 21737686
[this protein] up-regulates the activity of ATF2 by phosphorylation. PMID 25890336
[this protein] stabilizes ATP7A by phosphorylation at Ser1466, Ser1463, Ser1424. PMID 29301787
[this protein] stabilizes BCL3 by phosphorylation at Ser41. PMID 28689659
[this protein] up-regulates the activity of BMI1 by phosphorylation at Ser316. PMID 22505453
[this protein] up-regulates the activity of C2CD5 by phosphorylation at Ser197. PMID 21907143
[this protein] up-regulates CHUK by phosphorylation at Thr23; target in IKK-complex. PMID 19609947
[this protein] up-regulates CREB1 by phosphorylation at Ser119. PMID 9829964
[this protein] up-regulates CTNNB1 by phosphorylation at Ser552. PMID 17287208
[this protein] up-regulates EP300 by phosphorylation at Ser1834; target in P300/PCAF. PMID 16926151, PMID 17964260
[this protein] up-regulates the activity of ESR1 by phosphorylation at Ser167. PMID 11139588
[this protein] up-regulates EZR by phosphorylation at Thr567. PMID 15531580
[this protein] up-regulates the activity of HSF1 by phosphorylation at Ser326. PMID 35080342
[this protein] up-regulates IKK-complex (complex) by phosphorylation. PMID 19609947
[this protein] up-regulates the activity of MDM2 by phosphorylation at Ser186. PMID 11504915
[this protein] stabilizes MDM2 by phosphorylation at Ser166. PMID 11504915
[this protein] up-regulates the activity of MYO5A by phosphorylation at Thr1650. PMID 17515613
[this protein] up-regulates the activity of NOS3 by phosphorylation at Ser615. PMID 24379783
[this protein] up-regulates P300/PCAF (complex) by phosphorylation. PMID 17964260
[this protein] up-regulates the activity of PDK1 by phosphorylation at Thr346. PMID 27505672
[this protein] stabilizes PKP1 by phosphorylation at Thr171, Ser174, Ser185, Ser191, Thr180, Ser118, Thr189, Thr179, Ser188, Thr166. PMID 23444369
[this protein] stabilizes POU5F1 by phosphorylation at Thr235. PMID 23041284
[this protein] up-regulates the activity of PPIF by phosphorylation at Ser31. PMID 25650317
[this protein] up-regulates the activity of SRSF5 by phosphorylation at Ser86. PMID 15684423
[this protein] up-regulates the activity of TWIST1 by phosphorylation at Ser42. PMID 26759241
[this protein] up-regulates the activity of UPF1 by phosphorylation at Thr151. PMID 35675814
[this protein] up-regulates XIAP by phosphorylation at Ser87. PMID 14645242
[this protein] stabilizes YBX2 by phosphorylation at Ser137. PMID 37860762
[this protein] up-regulates the activity of mTORC1 (complex) by phosphorylation. PMID 17277771, PMID 17386266
[this protein] down-regulates the activity of ADAR by phosphorylation at Thr1033. PMID 31095429
[this protein] down-regulates the activity of ADARB1 by phosphorylation at Thr553. PMID 31095429
[this protein] down-regulates AKT1S1 by phosphorylation; target in mTORC1. PMID 17277771, PMID 17386266
[this protein] down-regulates the activity of AKT1S1 by phosphorylation at Thr246. PMID 12524439
[this protein] down-regulates the activity of ARNTL by phosphorylation. PMID 27576939
[this protein] down-regulates BAD by phosphorylation at Ser99, Ser118. PMID 10949026
[this protein] down-regulates BRAF by phosphorylation at Ser364, Ser428, Thr440. PMID 10869359
[this protein] down-regulates CASP9 by phosphorylation at Ser196. PMID 9812896, PMID 15004527
[this protein] down-regulates CDKN1B by phosphorylation at Thr157. PMID 12244303
[this protein] down-regulates the activity of CYCS by phosphorylation at Tyr47. PMID 32781572
[this protein] down-regulates the activity of FOXO (protein family) by phosphorylation at Thr32, Ser315, Ser256, Ser253, Thr24. PMID 16272144, PMID 11313479, PMID 21620960, PMID 19188143, PMID 10377430
[this protein] destabilizes FOXO (protein family) by phosphorylation at Ser315, Ser253, Thr32. PMID 19951971
[this protein] down-regulates the activity of FOXO1 by phosphorylation at Ser256, Thr24. PMID 10377430
[this protein] destabilizes FOXO3 by phosphorylation at Ser315, Ser253, Thr32. PMID 19951971
[this protein] down-regulates the activity of FOXO3 by phosphorylation at Thr32, Ser253, Ser315. PMID 19188143
[this protein] down-regulates the activity of FOXO4 by phosphorylation at Thr32. PMID 16272144, PMID 11313479, PMID 21620960
[this protein] down-regulates GSK3A by phosphorylation. PMID 16023596
[this protein] down-regulates the activity of GSK3B by phosphorylation at Ser9; target in GSK3B/Axin/APC. PMID 23552696, PMID 16293724
[this protein] down-regulates HSPB1 by phosphorylation at Ser82. PMID 19593530
[this protein] down-regulates HTRA2 by phosphorylation at Ser212. PMID 17311912
[this protein] down-regulates KHSRP by phosphorylation at Ser193. PMID 17177604
[this protein] down-regulates the activity of MAP3K5 by phosphorylation at Ser83. PMID 12697749
[this protein] down-regulates the activity of PCBP1 by phosphorylation at Ser43. PMID 20154680
[this protein] down-regulates PPARGC1A by phosphorylation at Ser571. PMID 17554339
[this protein] down-regulates the activity of PPARGC1A by phosphorylation at Ser571. PMID 17554339
[this protein] down-regulates the activity of PTPN1 by phosphorylation at Ser50. PMID 11579209
[this protein] down-regulates the activity of RAF1 by phosphorylation. PMID 10576742
[this protein] down-regulates the activity of RALGAPA2 by phosphorylation at Ser486, Thr715, Ser696; target in RalGAP2. PMID 21148297
[this protein] down-regulates SH3RF1 by phosphorylation at Ser304. PMID 17535800
[this protein] down-regulates STK3 by phosphorylation at Thr117. PMID 20231902
[this protein] down-regulates STK3/4 (protein family) by phosphorylation. PMID 20231902
[this protein] down-regulates STK4 by phosphorylation at Thr387. PMID 23431053
[this protein] down-regulates the activity of STXBP4 by phosphorylation at Ser99. PMID 15753124
[this protein] down-regulates the activity of TBC1D4 by phosphorylation. PMID 33810522
[this protein] down-regulates the activity of TSC (complex) by phosphorylation. PMID 19593385
[this protein] down-regulates TSC2 by phosphorylation at Thr1462, Ser939. PMID 12172553, PMID 12150915, PMID 19188143
[this protein] acts, with unknown effect, on ACLY by phosphorylation at Ser455. PMID 12107176
[this protein] increases the expression of JAG1 by transcriptional regulation (indirect). PMID 38402584

Regulator: AKT2
Identifier: P31751
Protein name: RAC-beta serine/threonine-protein kinase